Class: enzyme

Members:
protein arginine methyltransferase 1: PRMT1 (protein arginine methyltransferase 1)
protein arginine methyltransferase 2: PRMT2 (protein arginine methyltransferase 2)
protein arginine methyltransferase 3: PRMT3 (protein arginine methyltransferase 3)
coactivator associated arginine methyltransferase 1: CARM1 (coactivator associated arginine methyltransferase 1)
protein arginine methyltransferase 5: PRMT5 (protein arginine methyltransferase 5)
protein arginine methyltransferase 6: PRMT6 (protein arginine methyltransferase 6)
protein arginine methyltransferase 7: PRMT7 (protein arginine methyltransferase 7)
protein arginine methyltransferase 8: PRMT8 (protein arginine methyltransferase 8)
F-box protein 11: FBXO11 (F-box protein 11)
protein arginine methyltransferase 9: PRMT9 (protein arginine methyltransferase 9)
F-box protein 10: FBXO10 (F-box protein 10)

Target family: Protein arginine N-methyltransferases